# NF-kappa-B inhibitor-interacting Ras-like protein 2 (gene NKIRAS2, UniProt Q9NYR9, HMDBP08474, locus 17q21.2); also called I-kappa-B-interacting Ras-like protein 2, Kappa B-Ras protein 2, KappaB-Ras2

Organism: Homo sapiens
Location: Cytoplasm
General function: Involved in GTP binding
Specific function: Atypical Ras-like protein that acts as a potent regulator of NF-kappa-B activity by preventing the degradation of NF-kappa-B inhibitor beta (NFKBIB) by most signals, explaining why NFKBIB is more resistant to degradation. May act by blocking phosphorylation of NFKBIB and nuclear localization of p65/RELA NF- kappa-B subunit. It is unclear whether it acts as a GTPase. Both GTP- and GDP-bound forms block phosphorylation of NFKBIB
Domains: Ras (PF00071)

## Associated metabolites
Guanosine triphosphate

## Gene Ontology
Function: gtp binding; purine nucleotide binding; guanyl nucleotide binding; guanyl ribonucleotide binding; nucleotide binding; binding
Process: signal transduction; small gtpase mediated signal transduction; intracellular signal transduction; biological regulation; regulation of biological process; regulation of cellular process

## References
PMID 14702039, PMID 15489334, PMID 16625196, PMID 17974005, PMID 10657303